Disruption of sodium channel gating kinetics
Key event 1977, AOP-Wiki

Level of organisation: Cellular
Cell type: eukaryotic cell
Organ: nervous system
Component: process sodium channel activity (GO:0005272), object voltage-gated sodium channel complex (GO:0001518), action functional change
Upstream events: Binding to voltage-gated sodium channel
Downstream events: Disruption, action potential generation
Taxa (evidence): mouse (high), rat (high), human (high)
Life stages: All life stages (high)
Sex: Male (high), Female (high)

Part of:
- Binding to voltage gate sodium channels during development leads to cognitive impairment (AOP 442, as key event)
- Inhibition of voltage-gated sodium channels leading to decreased cognition (AOP 489, as key event)

How it works:
Action potentials (AP) are a temporary shift (from negative to positive) in the neuron’s membrane potential caused by ions flowing in and out of the neuron. During the resting state, before an action potential occurs, voltage-gated sodium and potassium channels are predominantly closed. These gated channels only open once when an action potential has been triggered. They are called ‘voltage-gated’ because they are open and close depending on the voltage difference across the cell membrane. VGSCs have two gates (gate m and gate h), while the potassium channel only has one (gate n). Gate m (the activation gate) is normally closed and opens when the cell membrane potential starts to get more positive (depolarizes). Gate h (the deactivation gate) is normally open, and swings shut when the cell membrane potential gets too positive. Gate n is normally closed, but slowly opens when the cell is depolarised (very positive). VGSCs exist in one of three states: Deactivated/closed (closed), activated (open) and inactivated (closed) – at rest, channels are (Figure 1) .
Modifications of the sodium channel gating have been studied using voltage and patch clamp experiments in different models (Ruigt et al., 1987). Prolongation of the sodium current is mainly due to the reduced rate of closure of a fraction of the sodium channel population and is characterized by a ‘tail current’. In neuroblastoma cell preparations, chemical stressors including deltamethrin and other type II pyrethroids, induce a slow tail current with a relatively long time constant. The rate at which sodium channels close during the pyrethroid-induced slow tail current depends not only on pyrethroid structure, but also on the duration of exposure, temperature and membrane potential (Ruigt et al., 1987; Narahashi., 2002; Soderlund., 2002).
Figure 1. The three existing states of the VGSCs: Deactivated (closed), activated (open) and inactivated (closed). Figure extracted from Wakeling et al., 2012).

How it is measured or detected:
Typically, VGSC function is measured using electrophysiological approaches, as only these have sufficient temporal resolution to evaluate channel function. Voltage-clamp techniques typically use two microelectrodes, allowing control of the membrane potential (‘clamping’) and recording of transmembrane currents that result from ion channel opening and closing (Guan et al., 2013). Pharmacological approaches and modifications of the ionic composition of the solution are used to isolate currents passing through VGSC from other types of current in the neuron.
In the patch-clamp technique, a highly sensitive version of the voltage-clamp technique, a single glass microelectrode is attached to a neuron to form a tight seal between the glass pipette tip and the cell membrane. In this case, a single electrode controls voltage and passes current (Molleman, 2003). Typically, the current measured is the sum of currents flowing through the entire population of channels in this patch of membrane, the ‘whole cell’ patch configuration (Hamill et al., 1981). Some configurations of patch clamp technique can measure current flowing through a single ion channel. Most studies utilizing this technique involve in vitro or ex vivo measurements.
Other approaches can be used to indirectly measure VGSC function, including radiotracer flux, fluorescent approaches, and calcium imaging. While these approaches can provide useful information in many cases, they are not direct, nor do they have sufficient resolution to fully describe VGSC function (Molleman A, 2003).

Taxonomic applicability:
Ion channels are essential for the initiation and propagation of AP in excitable cells in both vertebrate and invertebrate species. In neurons, ion channels are essential for chemical communication between cells, or synaptic transmission. Ion channels also function to maintain membrane potential and initiate and propagate electrical impulses. VGSC are a target of natural and synthetic chemicals and disruption of the gate kinetics has been characterized in insects and mammalian cells (Soderlund et al., 2002).
For more details and references see also the description in MIE: KE 1353 Binding to Voltage Gated Sodium Channel.

References:
Guan B, Chen X and Zhang H, 2013. Two-electrode voltage clamp. Methods in Molecular Biology, 998, 79–89. doi: 10.1007/978-1-62703-351-0_6
Hamill OP, Marty A, Neher E, Sakmann B, Sigworth FJ. Pflugers. Improved patch-clamp techniques for high-resolution current recording from cells and cell-free membrane patches. Pflugers Archiv: European journal of physiology, 391(2), 85–100. https://doi.org/10.1007/BF00656997
Molleman A, 2003. Patch Clamping: An Introductory Guide to Patch Clamp Electrophysiology. John Wiley and Sons. DOI:10.1002/0470856521
Narahashi T. (2002). Nerve membrane ion channels as the target site of insecticides. Mini reviews in medicinal chemistry, 2(4), 419–432. https://doi.org/10.2174/1389557023405927
OECD,2023 Initial Recommendations on Evaluation of Data from the Developmental Neurotoxicity (DNT) In-Vitro Testing Battery; Series on Testing and Assessment No. 377. Available at: https://one.oecd.org/document/ENV/CBC/MONO(2023)13/en/pdf
Ruigt GS, Neyt HC, Van der Zalm JM, and Van den Bercken J,1987. Increase of sodium current after pyrethroid insecticides in mouse neuroblastoma cells. Brain research, 437(2), 309–322. https://doi.org/10.1016/0006-8993(87)91645-3
Soderlund DM, Clark JM, Sheets LP, Mullin LS, Piccirillo V J, Sargent D, Stevens JT and Weiner ML ,2002. Mechanisms of pyrethroid neurotoxicity: implications for cumulative risk assessment. Toxicology, 171(1), 3–59. https://doi.org/10.1016/s0300-483x(01)00569-8